Pathway figure: Sperm-Guiding Unconventional Prostaglandins in C. elegans: Synthesis and Signaling
Paper: Sperm-Guiding Unconventional Prostaglandins in C. elegans: Synthesis and Signaling. Ekta Tiwary, et al. Metabolites. 2021 Dec;11(12):853. PMC8705762, F4

Caption: DAF-7/TGF-β signaling pathway in C. elegans. (A) Function of DAF-7/TGF-β in favorable condition. (B) DAF-7/TGF-β signaling in response to high population density results in increase in ascarosides levels, which in turn inhibits PG synthesis and fertilization events in C. elegans.
